Regulon: NtrC regulon
Organism: Shewanella amazonensis SB2B
Source: RegPrecise 3
Regulator type: Transcription factor
Regulation mode: activator
Size: 5 genes in 3 operons
Method: comparative genomics reconstruction; positions are relative to the first gene's start codon
Biological process: Nitrogen assimilation
Effector: Phosphorylated NtrB, signal histidine kinase
Regulator family: Fis
Regulator locus tag: Sama_3427
Regulog: NtrC - Shewanellaceae

Regulated operons:
Operon glnB-amtB
  Sites: TGCACCACCTTGGTGCG at -172 (score 5.6); TGCACTTTTTTTGTGCG at -142 (score 4.7)
  glnB (Sama_0650): nitrogen regulatory protein P-II 1
  amtB (Sama_0651): ammonium transporter
Operon ntrB-ntrC
  Sites: TGCACCATATTGGTGCA at -51 (score 6.3); TGCACCATATTGGTGCA at -38 (score 6.3)
  ntrB (Sama_3426): nitrogen regulation protein
  ntrC (Sama_3427): nitrogen regulation protein NR(I)
Operon glnA
  Sites: TGCACCTTTATCATGCA at -244 (score 4.9); CGCACCAACATTGTGCG at -214 (score 5.1); TGCCCCGATTTGGTGCA at -192 (score 5.5)
  glnA (Sama_3416): glutamine synthetase, type I
